Sex steroidogenesis via the intracrine pathway
Sex Hormone Receptor Repertoire in Breast Cancer. Gerald M. Higa, et al. Int J Breast Cancer. 2013;2013:284036. PMC3845405, Figure 5

Sex steroidogenesis via the intracrine pathway. Androgens and estrogens synthesized in peripheral tissue including the breast require the presence of DHEA, an inactive precursor derived from the adrenal gland, and all of the appropriate enzymes. In addition to their synthesis, sex steroids are also inactivated in the same tissue thus minimizing widespread systemic effects. DHEA = dehydroepiandrosterone; DHEA-S = DHEA sulfated; 4-dione = androstenedione; A-dione = 5α-androstenedione; 3α-, 3β-, and 17βHSD = hydroxysteroid dehydrogenase; 5α-red = reductase.

Possible Homo sapiens genes, matched automatically to the figure's text: DHRS9, CYP19A1
